Pathway figure: Role of TRIM22 in antiviral immunity
Paper: The ELF3-TRIM22-MAVS signaling axis regulates type I interferon and antiviral responses. Qiaozhi Zhao, et al. J Virol. 2025 May;99(5). PMC12090806, F7
Automatic matches of the figure's words to Homo sapiens gene names (unchecked): TBK1, NLRX1, MAVS, TRIM22, IRF3, ELF3

Caption: Schematic representation of the role of TRIM22 in antiviral immunity. ELF3, TRIM22, and MAVS form a feedback loop in which ELF3 translocates to the nucleus following RNA virus infection, leading to the transcriptional regulation of TRIM22 expression. Subsequently, TRIM22 catalyzes K63-linked polyubiquitination of MAVS, activating the RIG-I antiviral signaling pathway and promoting the dissociation of MAVS from NLRX1
